Curated chemical-gene interactions, Comparative Toxicogenomics Database
Organism: Caenorhabditis elegans

The compound results in increased expression of:
- cep-1 (PMID 19839723)

Effects on cell and tissue processes:
- the compound results in increased apoptotic process, in Gonads, Cells (PMID 19839723)
- PMK-1 protein affects the reaction [the compound results in increased apoptotic process], in Gonads, Cells (PMID 19839723)

Compound: Cobalt (MeSH D003035)
